mmu-miR-369-5p
Mus musculus, miRTarBase

Content: experimentally tested microRNA to target interactions; genes are those of the organism named

Weak evidence from HITS-CLIP, PMID 21258322 (1):
Ifi203
